MNXR167798: reaction in the MetaNetX namespace

Reaction: 1-octadecanoyl-2-(9Z)-octadecenoyl-sn-glycero-3-phospho-1D-myo-inositol 4-phosphate + ATP = H(+) + ADP + 1-octadecanoyl-2-(9Z)-octadecenoyl-sn-glycero-3-phospho-1D-myo-inositol 4,5-bisphosphate
Mass and charge balanced.

The same reaction in each source database:
- Rhea 40367: 1-octadecanoyl-2-(9Z)-octadecenoyl-sn-glycero-3-phospho-1D-myo-inositol 4-phosphate + ATP = 1-octadecanoyl-2-(9Z)-octadecenoyl-sn-glycero-3-phospho-1D-myo-inositol 4,5-bisphosphate + ADP + H(+)
